Target: MBTD1
Organism: Homo sapiens
Identifier: Q05BQ5
Protein name: MBT domain-containing protein 1

Regulation collected from pathway and interaction resources:
- Binding partners, no direction known: KAT5 [BioGRID, HINT; PMID 33594072, 27153538, 33961781]

Intercellular roles and location: intracellular